Class: catalytic receptor

Ligands:
compound 7 [PMID: 31381331] (inhibitor, inhibition; pKi 7.6; human; PMID 31381331)

Target: integrin, beta 8 subunit
Family: Integrins
Genes: human ITGB8; mouse Itgb8; rat Itgb8